Organism: Homo sapiens
Source: miRTarBase
Content: experimentally tested microRNA to target interactions; genes are those of the organism named

Repressed targets with strong evidence (58):
- SP1 (Sp1 transcription factor): Luciferase reporter assay, Western blot; PMID 26832795
- XIAP (X-linked inhibitor of apoptosis): Luciferase reporter assay, Western blotting, qRT-PCR (site AGAUUCAAGUAGUUUUGCAAUAAG//AAUAAGAAAAUGGGAAGCAAUAUUU); PMID 35965517
- CTBP1 (C-terminal binding protein 1): Luciferase reporter assay, qRT-PCR, Western blot, Reporter assay;Other (site GGUAGGCUAGCAAUAUUUU); PMID 21278922
- PRKAA1 (protein kinase AMP-activated catalytic subunit alpha 1): Luciferase reporter assay, qRT-PCR, Western blot; PMID 27497953
- MTDH (metadherin): Luciferase reporter assay (site GTTTATGCTGTTTATGCAATAAT, GTTTATGCTGTTTATCGTTATAT); Luciferase reporter assay, qrt-pcr; PMID 24144591, 33740841
- KIT (KIT proto-oncogene, receptor tyrosine kinase): Luciferase reporter assay, qRT-PCR, Western blot; PMID 24465609
- GLS (glutaminase): Luciferase reporter assay, Western blotting (site  cccucCAUAAU-GUGAGCAAUAu); PMID 34958454
- PXN (paxillin): Luciferase reporter assay, qRT-PCR, Western blot (site GAGAAAAGCCUCUCCAGCAAUAA, GAGAAAAGCCUCUCCUGGAUUUA); PMID 23275153
- NR1I3 (nuclear receptor subfamily 1 group I member 3): qRT-PCR, Western blot; PMID 24792516
- KDM2A (lysine demethylase 2A): Luciferase reporter assay, qRT-PCR, Western blot; PMID 26461474
- TBX3 (T-box transcription factor 3): Luciferase reporter assay (site CUUUUAACUGUAUAUGCAAUAAC, CUUUUAACUGUAUAU------AC); PMID 24084696
- TGFB2 (transforming growth factor beta 2): Luciferase reporter assay, qRT-PCR, Western blot; PMID 24465609
- MET (MET proto-oncogene, receptor tyrosine kinase): Luciferase reporter assay, qRT-PCR, Western blot (site ggaagaauauuuauaggcaauac, ggagaauauuuauagcguuauc); PMID 23151846
- KDM5B (lysine demethylase 5B): Luciferase reporter assay, qRT-PCR, Western blot; PMID 26621457, 26461474
- DELE1 (DAP3 binding cell death enhancer 1): Luciferase reporter assay, qRT-PCR (site GAAUACUGCAAUGUUAGCAAUAA); PMID 31817673
- CXCL12 (C-X-C motif chemokine ligand 12): Luciferase reporter assay, qRT-PCR, Western blot; PMID 26847706
- KDM1A (lysine demethylase 1A): Luciferase reporter assay, Microarray, qRT-PCR, Western blot (site GGAAGGCUCUUCUAGCAAUAC, GGAAGGCUCUUCUAGCAAAUAC); Luciferase reporter assay (site GAUGCGCAUAAGAAUUCGUUAUU); Luciferase reporter assay (site UAAGCAAGCUCUCUUCUAGCAAUAC, UAAGCAAGCUCUCUUCU-------C); PMID 20682795, 23400681, 24084696
- SLC6A3 (solute carrier family 6 member 3): GFP reporter assay, Luciferase reporter assay, qRT-PCR, Western blot; PMID 27628529
- USP30 (ubiquitin specific peptidase 30): Luciferase reporter assay, Western blotting, qRT-PCR, Flow cytometry (site UCUGCUGUGUAUUAUAGCAAWAA); PMID 38111333
- PTGS2 (prostaglandin-endoperoxide synthase 2): Luciferase reporter assay, Western blot (site GAUGCGCAUAAGAAUUCGUUAUU, gatgcgcataagaattcgttatt); PMID 22406049
- RASGRF1 (Ras protein specific guanine nucleotide releasing factor 1): Luciferase reporter assay, qRT-PCR, Western blot; PMID 26440052
- FSTL1 (follistatin like 1): Luciferase reporter assay, Western blotting, qRT-PCR (site UUGUUUAUUUGUUUUGCAAUAAA); PMID 35805015
- CSE1L (chromosome segregation 1 like): Luciferase reporter assay, Western blot (site AAATCTGTAATCAGCAATAA); PMID 23252729
- RUNX2 (RUNX family transcription factor 2): Luciferase reporter assay, Western blotting, Immunohistochemistry (IHC), qRT-PCR, Flow cytometry, ELISA; PMID 32025213
- DCLK1 (doublecortin like kinase 1): Luciferase reporter assay, Western blot; PMID 26747706
- COL5A1 (collagen type V alpha 1 chain): Luciferase reporter assay, Western blotting, qRT-PCR (site UAGCCACAGUAUAUUGCAAUAAA, CCUGGCCAAGAACGUGCAAUAAA); PMID 35805015
- GLIPR1 (GLI pathogenesis related 1): Luciferase reporter assay, qRT-PCR, Western blot; PMID 23714687
- KDM4A (lysine demethylase 4A): Luciferase reporter assay, qRT-PCR, Western blot; Luciferase reporter assay, Western blotting, Immunoprecipitaion (IP), Immunohistochemistry (IHC), qRT-PCR, Flow cytometry, ELISA; PMID 26461474, 33499717
- TRIM13 (tripartite motif containing 13): Luciferase reporter assay, qRT-PCR, Western blot, microarray (site 50-AGCAAUAA-30); PMID 23934188
- IL6 (interleukin 6): Luciferase reporter assay, Western blotting, Immunofluorescence, qRT-PCR; PMID 32498294
- BNIP3L (BCL2 interacting protein 3 like): Immunofluorescence, Immunohistochemistry, Luciferase reporter assay, qRT-PCR, Western blot (site AAAAAAAUAUCCUGGGCAAUAAA, AAAAAAATATCCTGGGGTTATAAAA); PMID 24573672
- MITF (melanocyte inducing transcription factor): Luciferase reporter assay, qRT-PCR, Western blot (site UUAGGACAUGAAAAUAGCAAUAU, CAAUGUUUUAACAAGAAGCAAUG); PMID 21051724
- NCOA3 (nuclear receptor coactivator 3): Immunoblot, Luciferase reporter assay, qRT-PCR (site AGCAAUAU); PMID 26066330
- PAK2 (p21 (RAC1) activated kinase 2): Luciferase reporter assay, qRT-PCR, Western blot; PMID 26186482
- CUL4A (cullin 4A): Luciferase reporter assay, Immunofluorescence, Immunohistochemistry, Immunoprecipitaion, qRT-PCR, Western blot (site GUGUUUAAAGCAAUA, CAGAAAAUUCGUUAU); PMID 26840256
- MT-CO2 (mitochondrially encoded cytochrome c oxidase II): FACS, Immunohistochemistry, Luciferase reporter assay, qRT-PCR, Western blot; PMID 25064845, 32498294
- YBX1 (Y-box binding protein 1): Luciferase reporter assay (site gaaauaugaaauuccagcaauaa); Luciferase reporter assay, qRT-PCR, Western blot (site gaaauaugaaauuccagcaauaa, gaaauaugaaauuccacguuaua); Luciferase reporter assay, qRT-PCR, Western blot; PMID 23178914, 23151846, 24465609
- SERPINA3 (serpin family A member 3): Luciferase reporter assay; PMID 23640964
- EZH2 (enhancer of zeste 2 polycomb repressive complex 2 subunit): LC-MS/MS, Luciferase reporter assay, qRT-PCR, Western blot (site GUACCAGUGAGUUUUUGCAAUAAUGCAGUAU, GUACCAGUGAGUUUUUUGCAGUAU); Immunohistochemistry, Luciferase reporter assay, qRT-PCR, Western blot (site GCAAUA); Luciferase reporter assay, qRT-PCR, Western blotting (site UACCAGUGAAUUUUUGCAAUAAU); PMID 25505154, 25939439, 33721449
- FMNL2 (formin like 2): Luciferase reporter assay; PMID 23201162
- EGFR (epidermal growth factor receptor): Luciferase reporter assay, Western blot (site AGCAAUA); PMID 28386374
- RORA (RAR related orphan receptor A): Luciferase reporter assay (site AACAACAGAGAGUCCAGCAAYAA, CUUGAAAUAUUCCUGCAAUAA); PMID 24500708
- AKT2 (AKT serine/threonine kinase 2): Immunohistochemistry, Luciferase reporter assay, qRT-PCR, Western blot (site CUAUGGGGGCAGAAAAGCAAUAA, CUAUGGGGGCAGAATCGTTATT); Luciferase reporter assay, qRT-PCR, Western blot; PMID 26102366, 24465609
- KLF4 (KLF transcription factor 4): Luciferase reporter assay (site UGUGGUUUCAGAUGUGCAAUAAU, UGUGGUUUCAGAUGU-------AU); PMID 24084696
- MYO1C (myosin IC): Luciferase reporter assay, qRT-PCR, Western blot; PMID 27468717
- BMP7 (bone morphogenetic protein 7): Luciferase reporter assay, Western blot (site GCAAUAA, CCAGAAU); PMID 26617798
- KDM7A (lysine demethylase 7A): Luciferase reporter assay, qRT-PCR, Western blot; PMID 26461474
- ZNF804A (zinc finger protein 804A): Luciferase reporter assay (site GUGAAAAAUAUCUCUUGCAAUAA, GUGAAAAAUAUCUCUUGGTTAAA); PMID 22883350
- CALN1 (calneuron 1): Luciferase reporter assay, qRT-PCR; PMID 26163462
- MED1 (mediator complex subunit 1): Luciferase reporter assay, qRT-PCR, Western blot; PMID 26461474
- KLF12 (KLF transcription factor 12): Luciferase reporter assay, qRT-PCR, Western blot; PMID 27468717
- CDK6 (cyclin dependent kinase 6): Luciferase reporter assay, qRT-PCR, Western blot (site AUAUGUAUCAGCUAGCAAUA); Luciferase reporter assay; Western blot (site UAAUAUGUAUCAGCUAGCAAUAU); Luciferase reporter assay, qRT-PCR, Western blot (site AGAGGCAACCACAUGAAGCAAUA, UAAGUUUUAUGAAAUGCAAUAAU); Luciferase reporter assay (site AGCAAUA); Luciferase reporter assay, qRT-PCR, Western blot (site UAAGUUUUAUGAAAUGCAAUAAU, UAAUAUGUAUCAGCUAGCAAUAU); Luciferase reporter assay, qRT-PCR, Western blot; PMID 18381414, 18577219, 20682795, 21051724, 23178712, 25342326, 24465609
- FUNDC1 (FUN14 domain containing 1): Immunofluorescence, Immunohistochemistry, Luciferase reporter assay, qRT-PCR, Western blot (site GAGAAGAGAAGUGGCAGCAAUAA, GAGAAGAGAAGTGGCACGTTAAAG); PMID 24573672
- ESRRA (estrogen related receptor alpha): Luciferase reporter assay (site AGUGUCCCCCCUUGAAGCAAUAA, CUCUAUGCCCUGCAGAGCAAUAA); PMID 22723937
- MSI1 (musashi RNA binding protein 1): Immunoblot, Luciferase reporter assay; PMID 25940441
- SPHK2 (sphingosine kinase 2): Luciferase reporter assay, Western blotting, qRT-PCR (site AUUGAAAAGGUCUAUGCAAUAAA); PMID 37533491
- CDC42 (cell division cycle 42): Luciferase reporter assay, Western blot, Reporter assay;Other (site GCATCATACTAAAAGCAATGT); Luciferase reporter assay, qRT-PCR, Western blot; Luciferase reporter assay (site uuaaaauucguuuuugcaauaau); PMID 20473940, 21221794, 23178712, 24465609
- KCNA2 (potassium voltage-gated channel subfamily A member 2): Luciferase reporter assay, Western blotting, Immunofluorescence, qRT-PCR; PMID 32621322

Tested and not found to be a functional target (2):
- E2F6 (E2F transcription factor 6): Luciferase reporter assay, qRT-PCR, Western blot; PMID 18381414
- NCOA2 (nuclear receptor coactivator 2): Luciferase reporter assay, qRT-PCR, Western blot; PMID 18381414

Weak evidence from ELISA, Microarray, PMID 32393661 (1):
- TNC (tenascin C)

Weak evidence from HITS-CLIP, PMID 19536157 (5):
- ADAMTS15 (ADAM metallopeptidase with thrombospondin type 1 motif 15)
- COQ7 (coenzyme Q7, hydroxylase)
- RBM27 (RNA binding motif protein 27)
- TXNDC17 (thioredoxin domain containing 17)
- YTHDF3 (YTH N6-methyladenosine RNA binding protein F3)

Weak evidence from HITS-CLIP, PMID 23313552 (3):
NR3C1, SFT2D3, ZNF267

Weak evidence from HITS-CLIP, PMID 27418678 (4):
- MCM4 (minichromosome maintenance complex component 4)
- TRMT10C (tRNA methyltransferase 10C, mitochondrial RNase P subunit)
- WFDC6 (WAP four-disulfide core domain 6)
- ZDHHC15 (zDHHC palmitoyltransferase 15)

Weak evidence from PAR-CLIP, HITS-CLIP, PMID 21572407 (2):
LONRF3 DBN1

Weak evidence from PAR-CLIP, PMID 20371350 (8):
LIMCH1 TMEM41A GLO1 TEF FOXK1 ATOX1 GPBP1L1 TLR3

Weak evidence from PAR-CLIP, PMID 21572407 (29):
MARCHF9, SUPT7L, SLC35E2B, SLX4, USP28, GTF2E1, LHFPL2, NUP43, DR1, PAX9, GIGYF1, AP5Z1, FNIP1, HOXC8, SLC1A5, RREB1, PPP1R37, CIDEC, SFXN5, RFTN2, SPCS3, NFYB, HNRNPDL, TMA16, PLS1,
ZNF678, AURKA, PAIP1, KLHL15

Weak evidence from PAR-CLIP, PMID 22012620 (8):
BTBD1 GOLGA3 GRAMD4 LMOD2 SLC39A14 ZNF24 ZNF326 ZNF772

Weak evidence from PAR-CLIP, PMID 22100165 (6):
AGO4 JAG1 SREK1IP1 SLCO4C1 CCDC59 FKBP1A

Weak evidence from PAR-CLIP, PMID 22291592 (2):
- NBEAL1 (neurobeachin like 1)
- UBXN4 (UBX domain protein 4)

Weak evidence from PAR-CLIP, PMID 23446348 (11):
- ASGR2 (asialoglycoprotein receptor 2)
- BCAT1 (branched chain amino acid transaminase 1)
- CHRM3 (cholinergic receptor muscarinic 3)
- COX20 (cytochrome c oxidase assembly factor COX20)
- LYPD6 (LY6/PLAUR domain containing 6)
- PAFAH1B2 (platelet activating factor acetylhydrolase 1b catalytic subunit 2)
- PCMTD1 (protein-L-isoaspartate (D-aspartate) O-methyltransferase domain containing 1)
- RPL9 (ribosomal protein L9)
- TRAM2 (translocation associated membrane protein 2)
- XKR7 (XK related 7)
- ZFP62 (ZFP62 zinc finger protein)

Weak evidence from PAR-CLIP, PMID 23592263 (15):
CNN2, CTPS2, DDI2, EIF1, EOGT, H3-3B, H3-5, MRPS21, POFUT4, PTGES2, SNRK, SNRPE, TENT4A, VMA21, ZC3H11A

Weak evidence from PAR-CLIP, PMID 24398324 (3):
BCL11B, ITPRID2, UBE2Z

Weak evidence from PAR-CLIP, PMID 26701625 (3):
- DUS2 (dihydrouridine synthase 2)
- PPP1R14B (protein phosphatase 1 regulatory inhibitor subunit 14B)
- RNF4 (ring finger protein 4)

microRNA: hsa-miR-137
